MAPK signaling pathways
PathSys: integrating molecular interaction graphs for systems biology. Michael Baitaluk, et al. BMC Bioinformatics. 2006;7:55-55. PMC1409799, F4

MAPK signaling pathways produced by PathSys in comparison with the canonical KEGG MAPK signaling pathways. a). MAPK signaling pathways in Yeast reproduced by KEGG.b). Pathways generated by PathSys for (b1) Pheromone response, (b2) Cell Wall modeling and (b3) Filamentation of MAPK signaling pathways, with the proteins as red ovals, complexes as blue ovals; processes (binary and multiple) and interaction types as small colored circles, squares, diamonds, etc.; pathways (Cell Cycle pathway) as yellow triangles, compartments as grey boxes. Network graphs are produced by BiologicalNetworks client software.

Candidate Homo sapiens genes, from OCR of the figure and alias matching: MEA1, OPA1, RET, SELL, MID2
